Escherichia coli serotype O:128 O antigen biosynthesis (MetaCyc pathway; reactions matched in BKMS-react)

1. UDP-N-acetyl-alpha-D-glucosamine + ditrans,octacis-undecaprenyl phosphate = UMP + N-acetyl-alpha-D-glucosaminyl-diphospho-ditrans,octacis-undecaprenol
   enzyme: UDP-N-acetylglucosamine-undecaprenyl-phosphate N-acetylglucosaminephosphotransferase (EC 2.7.8.33) [Escherichia coli K-12 wecA; Bacillus subtilis subsp. subtilis str. 168 tagO]
   note: natural substrates
   ids: KEGG R08856; MetaCyc GLCNACPTRANS-RXN; BRENDA BR49478
2. UDP-alpha-D-galactose + alpha-D-GalNAc-PP-Und = alpha-D-Gal-(1rarr3)-alpha-D-GalNAc-PP-Und + UDP + H+
   enzyme:  (EC 2.4.1)
   note: natural substrates
   ids: MetaCyc RXN-22119
3. UDP-alpha-D-galactose + beta-D-GalNAc-(1rarr4)-alpha-D-Gal-(1rarr3)-alpha-D-GalNAc-PP-Und = UDP + beta-D-Gal-(1rarr3)-beta-D-GalNAc-(1rarr4)-alpha-D-Gal-(1rarr3)-alpha-D-GalNAc-PP-Und + H+
   enzyme:  (EC 2.4.1)
   note: natural substrates
   ids: MetaCyc RXN-22138
4. UDP-N-acetyl-alpha-D-galactosamine + alpha-D-Gal-(1rarr3)-alpha-D-GalNAc-PP-Und = UDP + beta-D-GalNAc-(1rarr4)-alpha-D-Gal-(1rarr3)-alpha-D-GalNAc-PP-Und + H+
   enzyme:  (EC 2.4.1)
   note: natural substrates
   ids: MetaCyc RXN-22137
5. GDP-beta-L-fucose + beta-D-Gal-(1rarr3)-beta-D-GalNAc-(1rarr4)-alpha-D-Gal-(1rarr3)-alpha-D-GalNAc-PP-Und = alpha-L-Fuc-(1rarr2)-beta-D-Gal-(1rarr3)-beta-D-GalNAc-(1rarr4)-alpha-D-Gal-(1rarr3)-alpha-D-GalNAc-PP-Und + H+ + GDP
   enzyme:  (EC 2.4.1)
   note: natural substrates
   ids: MetaCyc RXN-22139
6. N-acetyl-alpha-D-glucosaminyl-diphospho-ditrans,octacis-undecaprenol = N-acetyl-alpha-D-galactosaminyl-diphospho-ditrans,octacis-undecaprenol
   enzyme: N-acetyl-alpha-D-glucosaminyl-diphospho-ditrans,octacis-undecaprenol 4-epimerase (EC 5.1.3.26)
   note: natural substrates
   ids: MetaCyc RXN-14572; BRENDA BR50723
7. alpha-L-Fuc-(1rarr2)-beta-D-Gal-(1rarr3)-beta-D-GalNAc-(1rarr4)-alpha-D-Gal-(1rarr3)-alpha-D-GalNAc-PP-Und + H+ = alpha-L-Fuc-(1rarr2)-beta-D-Gal-(1rarr3)-beta-D-GalNAc-(1rarr4)-alpha-D-Gal-(1rarr3)-alpha-D-GalNAc-PP-Und + H+
   enzyme: no enzyme assigned
   note: natural substrates
   ids: MetaCyc RXN-22140
8. alpha-L-Fuc-(1rarr2)-beta-D-Gal-(1rarr3)-beta-D-GalNAc-(1rarr4)-alpha-D-Gal-(1rarr3)-alpha-D-GalNAc-PP-Und = Escherichia coli serotype O:128 O antigen + di-trans,octa-cis-undecaprenyl diphosphate + H+
   enzyme:  (EC 2.4.99)
   note: natural substrates, protein
   ids: MetaCyc RXN-22141
Gene names in square brackets are Swiss-Prot proteins with that EC number.